# 22,26-Dihydroxycholesterol + 2-Oxoglutarate + Oxygen <=> 16alpha,22,26-Trihydroxycholesterol + Succinate + CO2
KEGG reaction R12848

## Equation
22,26-Dihydroxycholesterol + 2-Oxoglutarate + Oxygen <=> 16alpha,22,26-Trihydroxycholesterol + Succinate + CO2

## Compounds
Oxygen (C00007, O2)
CO2 (C00011, CO2)
2-Oxoglutarate (C00026, C5H6O5)
Succinate (C00042, C4H6O4)
22,26-Dihydroxycholesterol (C22447, C27H46O3)
16alpha,22,26-Trihydroxycholesterol (C22448, C27H46O4)

## Substrate-product pairs
22,26-Dihydroxycholesterol / 16alpha,22,26-Trihydroxycholesterol (RC00661)

## Pathways
Biosynthesis of various alkaloids (map00996)

## Enzymes
(EC 1.14.11.-)

## Orthologs
22,26-dihydroxycholesterol 16alpha-hydroxylase (K25492)

## Comment
16alpha-hydroxylase
